microRNA: hsa-miR-4280
Species: Homo sapiens
Database: miRTarBase
Content: experimentally tested microRNA to target interactions; genes are those of the organism named

Weak evidence from HITS-CLIP, PMID 19536157 (3):
- CSNK1G3 (casein kinase 1 gamma 3)
- PANK3 (pantothenate kinase 3)
- VLDLR (very low density lipoprotein receptor)

Weak evidence from HITS-CLIP, PMID 23313552 (2):
SFT2D3, SLC30A6

Weak evidence from HITS-CLIP, PMID 23824327 (3):
CCDC93, GAPVD1, YIPF6

Weak evidence from HITS-CLIP, PMID 27418678 (3):
GFPT1, PDK1, TSC22D2

Weak evidence from PAR-CLIP, PMID 20371350 (7):
- AK4 (adenylate kinase 4)
- BACH1 (BTB domain and CNC homolog 1)
- DCAF12 (DDB1 and CUL4 associated factor 12)
- H3-3B (H3.3 histone B)
- LBR (lamin B receptor)
- LLPH (LLP homolog, long-term synaptic facilitation factor)
- SCML2 (Scm polycomb group protein like 2)

Weak evidence from PAR-CLIP, PMID 21572407 (6):
UBXN2A, RNF217, MOAP1, STRBP, PTPRJ, EVI5L

Weak evidence from PAR-CLIP, PMID 22012620 (3):
IFTAP, HSD17B12, UNKL

Weak evidence from PAR-CLIP, PMID 22100165 (4):
- PFN4 (profilin family member 4)
- LOX (lysyl oxidase)
- CCNT2 (cyclin T2)
- TYRP1 (tyrosinase related protein 1)

Weak evidence from PAR-CLIP, PMID 23446348 (9):
- ADH1B (alcohol dehydrogenase 1B (class I), beta polypeptide)
- BNIP2 (BCL2 interacting protein 2)
- DNAJB6 (DnaJ heat shock protein family (Hsp40) member B6)
- EIF5 (eukaryotic translation initiation factor 5)
- H2AC12 (H2A clustered histone 12)
- IFNAR2 (interferon alpha and beta receptor subunit 2)
- SP4 (Sp4 transcription factor)
- TMCO1 (transmembrane and coiled-coil domains 1)
- YWHAZ (tyrosine 3-monooxygenase/tryptophan 5-monooxygenase activation protein zeta)

Weak evidence from PAR-CLIP, PMID 23592263 (27):
- BMAL1 (basic helix-loop-helix ARNT like 1)
- CALM2 (calmodulin 2)
- DAZAP2 (DAZ associated protein 2)
- GNAS (GNAS complex locus)
- HECTD1 (HECT domain E3 ubiquitin protein ligase 1)
- IPMK (inositol polyphosphate multikinase)
- KAT7 (lysine acetyltransferase 7)
- MAPK8 (mitogen-activated protein kinase 8)
- MBD6 (methyl-CpG binding domain protein 6)
- MYLIP (myosin regulatory light chain interacting protein)
- PCBD2 (pterin-4 alpha-carbinolamine dehydratase 2)
- PEX26 (peroxisomal biogenesis factor 26)
- PPIL4 (peptidylprolyl isomerase like 4)
- PPP1R15B (protein phosphatase 1 regulatory subunit 15B)
- RO60 (Ro60, Y RNA binding protein)
- RTL8A (retrotransposon Gag like 8A)
- RTL8C (retrotransposon Gag like 8C)
- SCAMP1 (secretory carrier membrane protein 1)
- SCD (stearoyl-CoA desaturase)
- SLC35F5 (solute carrier family 35 member F5)
- SLC39A9 (solute carrier family 39 member 9)
- TASOR2 (transcription activation suppressor family member 2)
- TMEM245 (transmembrane protein 245)
- TWF1 (twinfilin actin binding protein 1)
- USP37 (ubiquitin specific peptidase 37)
- USP46 (ubiquitin specific peptidase 46)
- ZNF24 (zinc finger protein 24)

Weak evidence from PAR-CLIP, PMID 24398324 (2):
ABCF2 ACER2

Weak evidence from PAR-CLIP, PMID 26701625 (1):
FKBP14
